Chronic binding of antagonist to N-methyl-D-aspartate receptors (NMDARs) during brain development leads to neurodegeneration with impairment in learning and memory in aging
Adverse outcome pathway 12, AOP-Wiki. Short name: Binding of antagonist to NMDARs can lead to neuroinflammation and neurodegeneration
OECD status: WPHA/WNT Endorsed

Abstract:
This AOP is an extension of AOP 13 linking NMDAR chronic inhibition during brain development to impairment of learning and memory. It links chronic NMDA receptors inhibition during brain development to Adverse Outcomes, i.e. neurodegeneration in hippocampus and cortex with amyloid plaque deposition and tau hyperphosphorylation and impairment of learning and memory, which are considered as hallmark of Alzheimer's disease. It introduces another KE, Neuroinflammation, which is involved in several neurodegenerative diseases. With Neuroinflammation and Neurodegeneration, this AOP connects to AOP 48, where in adult brain, « neuroinflammation » leads to « Neurodegeneration » ; « Neurodegeneration » leads to « Decreased neuronal network function », which finally leads to « Impairement of learning and memory ». Both neurodegeneration and cognitive deficits are observed in Alzheimer’s pathology. But as neurodegenerative diseases are complex and multifactorial, the authors proposed two Adverse outcomes: one at the organism level « Impairment of learning and memory», and one at the organ level, « neurodegeneration ». Both are regulatory endpoints. This AOP integrates in the network of AOPs relative to neurotoxicity testing.
This AOP is based on the hypothesis of Landrigan and coworkers (2005) proposing an early origin of neurodegenerative diseases in later life. The chemical initiator known to block NMDARs and used in this AOP for the empirical support is lead (Pb), which is a well-known developmental neurotoxicant. In epidemiological studies of adults, cumulative lifetime lead exposure has been associated with accelerated decline in cognition (Bakulski et al., 2012), suggesting that long term exposure to lead during brain development or occupational exposure in adulthood increases the risk to develop a neurodegenerative disease of Alzheimer's type. The long latency period between exposure and late-onset of neurodegeneration and cognitive deficits gives a very broad life-stage applicability, where developmental exposure has consequences in the aging brain. Such a long temporal delay between exposure and adverse outcome is a real difficulty and challenge for neurotoxicity testing. As the Key Event « Neuroinflammation » appears to play a crucial role in the neurodegenerative process, the authors propose to include the measurement of this apical KE in the battery of regulation-required neurotoxicity testing.

Events in order:
1. Molecular initiating event: Binding of antagonist, NMDA receptors [molecular level]
2. Key event: Inhibition, NMDARs [molecular level]
3. Key event: Decreased, Calcium influx [cellular level]
4. Key event: Reduced levels of BDNF [molecular level]
5. Key event: Increase, Cell injury/death [cellular level]
6. Key event: Neuroinflammation [tissue level]
7. Adverse outcome: Impairment, Learning and memory [individual level]
8. Adverse outcome: N/A, Neurodegeneration [tissue level]

Causal links:
- Binding of antagonist, NMDA receptors leads to Inhibition, NMDARs (adjacent, evidence high)
- Inhibition, NMDARs leads to Decreased, Calcium influx (adjacent, evidence moderate)
- Decreased, Calcium influx leads to Reduced levels of BDNF (adjacent, evidence low)
- Reduced levels of BDNF leads to Increase, Cell injury/death (adjacent, evidence low)
- Increase, Cell injury/death leads to Neuroinflammation (adjacent, evidence moderate)
- Neuroinflammation leads to N/A, Neurodegeneration (adjacent, evidence low)
- N/A, Neurodegeneration leads to Impairment, Learning and memory (adjacent, evidence high)
- N/A, Neurodegeneration leads to Neuroinflammation (adjacent, evidence moderate)

Prototypical stressors: Lead (CAS 7439-92-1)

Taxa (evidence): human (low), Monkey (high), rat (high), mouse (moderate), zebrafish (moderate)
Life stages: During brain development

Evidence for chemical initiation (Binding of antagonist, NMDA receptors):
Glu and glycine are endogenous agonists that bind to LBD of specific NMDA receptor subunits. In this binding site numerous competitive exogenous antagonists have been identified to cause closure of binding site and inhibition of NMDA receptor (reviewed in Traynelis et al., 2010). Here, are listed some known competitive antagonists for NMDA receptor, some of them are specific to NR1 subunit and some to NR2 subunit:
α-AA, α-aminoadipate;
5,7-DCKA, 5,7-dichlorokynurenic acid;
7-CKA, 7-chlorokynurenic acid;
ACEA-1011, 5-chloro-7-trifluoromethyl-1,4-dihydro-2,3-quinoxalinedione;
ACEA-1021, licostinel;
AP5, 2-amino-5-phosphonopentanoate;
AP7, 2-amino-7-phosphonopentanoate;
CGP-61594, (±)-trans-4-[2-(4-azidophyenyl)acetylamino]-5,7-dichloro-1,2,3,4-tetrahydroquinoline-2-carboxylic acid;
CGP-40116, d-(E)-2-amino-4-methyl-5-phosphono-3-pentenoic acid;
CGP-43487, d-(E)-2-amino-4-methyl-5-phosphono-3-pentenoic acid methyl ester;
CGP-58411, 7-chloro-4-hydroxy-3-phenyl-1H-quinolin-2-one;
CGS-19755, (2R,4S)-4-(phosphonomethyl)piperidine-2-carboxylic acid;
CPP, 4-(3-phosphonopropyl) pizerazine-2-carboxylic acid;
GV150,526A, gavestinel;
GV196,771A, (E)-4,6-dichloro-3-[(2-oxo-1-phenyl-3-pyrrolidinylidene)methyl]-1H-indole-2-carboxylic acid;
L-689,560, 4-trans-2-carboxy-5,7-dichloro-4-phenylaminocarbonylamino-1,2,3,4-tetrahydroquinoline;
L-701,324, 7-chloro-4-hydroxy-3-(3-phenoxy)phenyl-2(1H)-quinolone;
MDL105,519, (E)-3-(2-phenyl-2-carboxyethenyl)-4, 6-dichloro-1H-indole-2-carboxylic acid;
PBPD, (2S,3R)-1-(biphenyl-4-carbonyl)piperazine-2,3-dicarboxylic acid;
PMPA, (R,S)-4-(phosphonomethyl)-piperazine-2-carboxylic acid;
PPDA, (2S,3R)-1-(phenanthren-2-carbonyl)piperazine-2,3-dicarboxylic acid
Besides competitive antagonists, noncompetitive antagonists have also been designed like phenylethanolamine ifenprodil that interacts with the NR2B extracellular amino-terminal domain. It has been suggested that they act by stabilizing an agonist-bound state in which the receptor has a low open probability. Other more potent derivatives of ifenprodil are: α-(4-hydroxyphenyl)-β-methyl-4-(phenylmethyl)-1-piperidine propanol (Ro 25-6981), 1-[2-(4-hydroxy-phenoxy)-ethyl]-4-(4-methyl-benzyl)-piperidin-4-ol (Ro 63-1908), besonprodil (CI-1041), and traxoprodil mesylate (CP-101,606). Ethanol has been proposed to be a noncompetitive antagonist of NMDA receptors, binding to NR2 subunit (Nagy, 2008). Inhibition of NMDA receptor function by ethanol and interactions between ethanol and the noncompetitive NMDA receptor antagonist ifenprodil have been examined in neocortical neurons from rat and human embryonic kidney (HEK) 293 cells expressing recombinant NMDA receptors (Lovinger, 1995). Recently, a structural model has been suggested that predicts the presence of four sites of ethanol action on the NMDA receptor, each containing four pairs of positions in the NR1/NR2 subunits (reviewed in Chandrasekar, 2013). Some other antagonists can become trapped in the pore of the NMDA receptor after channel closure and these antagonists are called uncompetitive or trapping blockers. The most well studied NMDA receptor uncompetitive antagonists are Mg2+, polyamines, phencyclidine, ketamine, MK-801, memantine, amantadine, pentamidine, 9-tetrahydroaminoacridine, dextromethorphan, and its metabolite dextrorphan. MK-801 has been shown to prevent toluene-induced alterations in pattern-elicited visual-evoked potentials in vivo, suggesting the possibility that the binding site of toluene might be common with the one of MK-801 (Bale et al., 2007). However, another study suggests that toluene interference with the NMDA receptor might not be exclusively because of the binding to the channel pore (Smothers and Woodward, 2007) but it may involve some other binding sites. Lead (Pb2+) is considered a voltage independent antagonist of NMDA receptors and it is believed that possibly shares the same binding site with Zn2+ (reviewed in Neal and Guilarte, 2010; Traynelis et al., 2010). However, studies done in recombinant NR2A- and NR2B- containing NMDA receptors with mutated Zn2+ binding sites exhibit that additional structural elements, different from those important for Zn2+ binding are involved in Pb2+ binding site (reviewed in Neal and Guilarte, 2010). Similarly, there are contradicting experimental evidence and disagreement about Pb2+'s role as competitive or non-competitive antagonist (Neal and Guilarte, 2010). Pb2+ -induced inhibition of NMDAR during synaptogenesis in hippocampal neurons altered synaptic NMDAR composition, resulting in a decrease in NR2A-containing NMDARs at the established synapses (Neal et al., 2011).

Regulatory relevance (N/A, Neurodegeneration):
Currently the four available OECD Test Guidelines (TGs) for neurotoxicity testing are entirely based on in vivo neurotoxicity studies: (1)Delayed Neurotoxicity of Organophosphorus Substances Following Acute Exposure (TG 418); (2) Delayed Neurotoxicity of Organophosphorus Substances: 28-day Repeated Dose Study (TG 419); (3) Neurotoxicity Study in Rodents (TG 424) involves daily oral dosing of rats for acute, subchronic, or chronic assessments (28 days, 90 days, or one year or longer); (4) Developmental Neurotoxicity (DNT) Study (TG 426) evaluates in utero and early postnatal effects by daily dosing of at least 60 pregnant rats from implantation through lactation. One of the endpoints required by all four of these OECD TGs is evaluation of neurodegeneration that, so far, is performed through in vivo neuropathological and histological studies. Therefore, neurodegeneration described in this AOP as a key event, has a regulatory relevance and could be performed using in vitro assays that allow a reliable evaluation of neurodegeneration using a large range of existing assays, specific for apoptosis, necrosis and autophagy ( see also KE Cell injury/Cell death).

Regulatory relevance (Impairment, Learning and memory):
A prime example of impairments in learning and memory as the adverse outcome for regulatory action is developmental lead exposure and IQ function in children (Bellinger, 2012). Most methods are well established in the published literature and many have been engaged to evaluate the effects of developmental thyroid disruption. The US EPA and OECD Developmental Neurotoxicity (DNT) Guidelines (OCSPP 870.6300 or OECD TG 426) as well as OECD TG 443 (OECD, 2018) both require testing of learning and memory (USEPA, 1998; OECD, 2007) advising to use the following tests passive avoidance, delayed-matching-to-position for the adult rat and for the infant rat, olfactory conditioning, Morris water maze, Biel or Cincinnati maze, radial arm maze, T-maze, and acquisition and retention of schedule-controlled behavior. These DNT Guidelines have been deemed valid to identify developmental neurotoxicity and adverse neurodevelopmental outcomes (Makris et al., 2009).
Also, in the frame of the OECD GD 43 (2008) on reproductive toxicity, learning and memory testing may have potential to be applied in the context of developmental neurotoxicity studies. However, many of the learning and memory tasks used in guideline studies may not readily detect subtle impairments in cognitive function associated with modest degrees of developmental thyroid disruption (Gilbert et al., 2012).

Overall assessment:
The aim of this AOP is to capture the KEs and KERs that occur after chronic binding of antagonist to NMDA receptors in neurons of hippocampus and cortex during brain development and that lead to neurodegeneration with impairment in learning and memory in later life. Neurodegenreation with accumulation of amyloid plaques and hyperphosphorylated tau, as well as cognitive deficit are associated with Alzheimer-type neurodegeneration. Currently, the hypothesis of Landrigan et al., (2005) of developmental origins of neurodegenerative diseases has been demonstrated in monkeys, in rats, mice and in zebrafish following Pb treatment (Zawia and Basha, 2005; Basha and Reddy, 2010; Bihaqi et al., 2014a; Bihaqi et al., 2014b ; Lee and Freeman, 2014). There is strong agreement that Alzheimer's disease is progressive and that neurodegeneration is occuring mainly in hippocampus and cortex, associated with cognitive deficits (Schoemaker et al., 2014). This AOP uses the MIE and several KEs of the AOP 13 entitled "Binding of antagonist to N-methyl-D-aspartate receptors (NMDARs) during brain development induces impairment of learning and memory abilities ", with an additional KE: neuroinflammation and two AOs: an AO at the organ level: Neurodegeneration in hippocampus and cortex and an AO at the organism level: Impairment of learning and memory. Impairment of learning and memory is the same AO as in AOP 13, but the point is that this AO is detected when the brain is aging, and it is due to neurodegeneration with accumulation of amyloid peptides and tau hyperphosphorylation. The recent review by Tartatglione and coworkers (2016) is a very good summary of the challenges and experimental studies described in this AOP.
Developmental Pb exposure has adverse effects on cognitive functioning that can persist into adulthood and may be exacerbated with aging (Schneider et al., 2013). Such delayed effects may be due to epigenetic effects of developmental Pb exposure on DNA methylation mediated at least in part through dysregulation of methyltransferases observed often at the lowest level of exposure (Schneider et al., 2013). In addition, key neurodevelopmental events, such as neural differentiation, cell migration and network formation may be modulated by Pb exposure, predisposing the brain for alterations in higher brain functions, such as learning and memory, and this at different ages (for review, see Aschner et al., 2017). The fact that neuroinflammation triggered during early brain development was shown to cause Alzheimer-like pathology when aging (Krstic et al., 2012), suggests that chronic neuroinflammation may play a causal role in cognitive decline in aging. A recent report described a mechanistic link between chronic inflammation and aging microglia; and a causal role of aging microglia in neurodegenerative cognitive deficits: A sirtuin 1 (SIRT1) deficiency was observed in aging microglia, leading to a selective activation of IL1-b transcription mediated through hypomethylation of IL-1b proximal promoter exacerbating aging or tau-associated cognitive deficits (Cho et al. 2015). Taken together, these data suggest that Pb-induced neuroinflammation during brain development may underlie the delayed effects on cognitive deficits in aging, as depicted in the proposed AOP

Domain of applicability:
This AOP is not sex dependent. Regarding the life stage applicability, MIE induced during brain development can have consequences when brain is aging, according to the hypothesis proposed by Landrigan and coworkers (2005). However, it is also possible that the AO does not depend exclusively on developmental exposure, since cumulative occupational exposure also decreased cognitive functions in aging (Stewart et al., 2006).

Essentiality of the key events:
Table: Essentiality of KEs
2 Support for Essentiality of KEs | Defining Question Are downstream KEs and/or the AO prevented if an upstream KE is blocked ? | High (Strong) | Moderate | Low (Weak)
Direct evidence from specifically designed experimental studies illustrating essentiality for at least one of the important KEs (e.g. stop/reversibility studies, antagonism, knock out models, etc.) | Indirect evidence that sufficient modification of an expected modulating factor attenuates or augments a KE leading to increase in KE down or AO | No or contradictory experimental evidence of the essentiality of any of the KEs
KE1 NMDARs inhibition | STRONG | Activation of NMDAR results in LTP, which is related to increase synaptic strength and memory formation in hippocampus (Johnston et al., 2009).
KE2 Calcium influx decreased | STRONG | In CNS, many intracellular responses to modified calcium level are mediated by calcium/calmoduline-regulated protein kinases (Wayman et al., 2008). Mice with a mutation of calmoduline kinase II, which is abundantly found in hippocampus, have shown spatial learning impairment (Silva et al., 1992)
KE3 Release of BDNF, reduced | STRONG | BDNF serves essential function in synaptic plasticity (Poo, 2001) and is crucial for learning and memory processes (Lu et al., 2008). Precursor form of BDNF and mature BDNF are decreased in the preclinical stages of Alzheimer's disease (Peng et al., 2005)
KE4 Cell Injury/death, increased | STRONG | Several studies dealing with postnatal administration of NMDAR antagonists such as MK 801, ketamine or ethanol have shown a devastating cell apoptotic degeneration in several brain areas of animal models resulting in learning deficits (Creeley and Olney, 2013)
KE5 Neuroinflammation | MODERATE | Rationale: Rats treated with Pb from PND 24 to 80 showed a neuroinflammatory response associated with neuronal death in hippocampus and LTP impairment. These effects were significantly reversed by administration of minocycline, an antibiotic known to block microglial reactivity (Liu et al., 2012), demonstrating the essentiality of neuroinflammation for neurodegeneration in hippocampus and impairment of memory processes. In addition, the fact that neuroinflammation triggered during brain development by a systemic immune challenge caused Alzheimer's like pathology (Krstic et al., 2012), showed the central role of neuroinflammation in this pathology. In addition, in a mouse model of Alzheimer's disease, the blockade of microglial cell proliferation and the shifting of the microglial inflammatory profile to an anti-inflammatory phenotype by inhibiting the colony-stimulating factor 1 receptor on microglial cells, prevented synaptic degeneration and improved cognitive functions (Olmos-Alonso et al., 2016). This latter experiment has not been done during brain development. But the hypothesis is that a chronic neuroinflammation during a prolonged period increased the risk to develop an Alzheimer's neurodegenerative disease in aging (Krstic and Knuesel, 2013). However, as other mechanisms such epigenetic modifications can lead to accumulation of amyloid plaques- and tau hyperphosphorylation-related neurodegeneration, and due to some inconsistencies of anti-inflammatory treatments as protection against the neurodegenerative process, the essentiality of Neuroinflammation was considered as moderate.
AO (at organ level) Neurodegeneration in hippocampus and cortex | STRONG | Several studies descibed Pb-induced accumulation of amyloid peptides and hyperphosphorylated and Pb-induced cell injury/deathin hippocampus or decrease in hippocampal volume, what are all well accepted landmarks of Alzheimer's pathology (Lloret et al., 2015). As described in AOP 48, neurodegeneration can lead to "Decreased neuronal network function" which in turn leads to "impairment of learning and memory", which is also considered as a hallmark of Alzheimer's pathology (Schoemaker et al., 2014). However, there is some controversy about the relationship between increased accumulation of amyloid plaques and increased cognitive deficits: Lichtenstein and coworkers (2010) described that accumulation of amyloid plaques reaches a plateau, whereas a temporal relationship is observed between increased microglial activation, widespread degeneration (decreased hippocampal volume) and increased cognitive deficits. Therefore the essentiality for accumulation of amyloid and tau to cognitive deficits should be considered as moderate. But, as cell injury/death in hippocampus and cortex or decrease in hippocampal volume due to widespread neurodegeneration is strongly associated to impairment in learning and memory, the essentiality of this KE has been rated as strong.
AO (at organism level) Impairment of learning and memory | STRONG | Neurodegenerative diseases are complex and multifactorial, depend on gene-environment interactions, and have a slow temporal evolution (Sherer et al., 2002; Steece-Collier et al., 2002; Tsang and Soong, 2003); Mutter et al., 2004). A direct association between Pb exposure during brain development and Alzheimer's pathology is not supported by epidemiological studies. However, two studies reported that past adult exposure is linked with neurodegeneration (Stewart et al., 2006) and decline in cognitive function (Schwartz et al., 2000), effects which were observed long after exposure ceases. Tibia lead levels were good predictors of these delayed effects. Another study showed an association between lead exposure early in life with cognitive and behavioral consequences in early adulthood (Agency for toxic substances, 1997). Despite the lack of specific epidemiological evidence, the principle of delayed effects occuring long after exposure, as well as strong evidence from experimental studies (for review, see Chin-Chan et al., 2015) suggest that long-term exposure to environmental toxicants such as Pb during brain development or exposure later in life can be considered as a risk factor for the development of neurodegenerative diseases in aging.

Weight of evidence:
1. Concordance of dose-response and temporal concordance between KEs and the AO
It is difficult to analyze the dose-response relationships between the different KEs, (i) because of the long temporal delay between MIE and AOs ; (ii) because no study has analyzed them simultaneously, and (iii) because of the difficulties in extrapolating in vitro to in vivo data. As the apical KEs and AO occur and can be measured years after exposure, even when Pb blood level has returned to normal, measurement of bone Pb content has been proposed as a measurement of historical Pb exposure in adults (Bakulski et al., 2012, 2014). The following table gives an overview of the doses/concentrations and exposure duration at which the different KEs were measured.
KE1 | KE2 | KE3 | KE4 | K5 | AO at organ level | AO at organism level
NMDAR inhibition | Calcium influx, decreased | BDNF release, decreased | Cell injury/death | Neuroinflammation | Neurodegeneration with amyloid plaques and tau hyperphosphorylation | Impairment of learning and memory
Pb 2.5-5 mM acute inhibits NMDAR whole cell and channel current in hippocampal neurons (Alkondon et al., 1990) | Pb 100 nM 1h-24h decrease Ca2+ in embryonic rat hippocampal neurons (Ferguson et al., 2000) | No direct evidence | Pb 2mM in drinking water 3 weeks before mating till weaning (PND 21) resulting in at PND 21 Pb blood 108.8 mg/L Pb hippoc. 0.253 mg/g at PND 91 Pb blood 39.27 mg/L Pb hippoc. 0.196 mg/g about 35% decrease in synapses in hippocampus about 30% decrease of hippocampal neurons (Xiao et al., 2014) | In vivo 0.22 ppm (together with As and Cd) from gestational day 5 till day 180 in adulthood: IL-1b, TNF-a, IL-6 increased 2x Ashok et al., 2015 Rats exposed to Pb 100 ppm for 8 weeks (from PND 24 to 80) caused at the end of treatment microglial activation in hippocampus. (Liu et al., 2012 In vitro 10-6-10-4 M for 10 days in 3D cultures of fetal rat brain cells microglial and astrocyte reactivities (Zurich et al., 2002) co-cultures of hippocampal neurons with microglial cells treated with Pb (50 micomol/L for 48h) caused microglial activation and upregulation of IL-1beta, TNF-alpha and i_NOS (Liu et al., 2012) | Monkeys exposed to Pb 1.5 mg/kg/day from birth to 400 days at 23 years of age Tau accumulation Overexpression of amyloid-beta protein precursor and of amyloid-beta enhanced pathologic neurodegeneration (Bihaqi et al., 2011; Bihaqi and Zawia, 2013) Mice exposed to Pb 0.2% in drinking water from PND 1-20 or from PND 1-20 + From 3-7 months at 700 days of age elevated protein and mRNA for tau and aberrant site-specific tau hyperphosphorylation (Bihaqi et al., 2014) Human Tg-SWDI APP transgenic mice , PB 50 mg/kg by gavage for 6 weeks exhibit increase AB in CSF, cortex and hippocampus and increased amyloid plaque load (Gu et al., 2012) Rats exposed to Pb 100 ppm for 8 weeks (from PND 24 to 80) caused at the end of treatment neuronal death in hippocampus. (Liu et al., 2012) | Mice exposed to Pb 0.2% in drinking water from PND 1-20 or from PND 1-20 and from 3-7 months Tested at 700 days of age Decrease in cognitive functions (Morris water maze, Y maze testing for spatial memory and memory, a hippocampal formation-dependent task) (Bihaqi et al., 2014b) Rats exposed to Pb 100 ppm for 8 weeks (from PND 24 to 80) reduced hippocampal LTP level at the end of the treatment (Liu et al., 2012) Human Tg-SWDI APP transgenic mice , PB 50 mg/kg by gavage for 6 weeks showed an impaired spatial learning (Gu et al., 2012)
2. Strength, consistency and association of AO and MIE
The accepted molecular mechanism of action of the chemical initiator Pb is inhibition of NMDARs (Alkondon et al., 1990; Gavazzo et al., 2001, 2008; Guilarte et al., 1992; Omelchenko et al., 1997) and several experimental studies in rat, monkey and zebrafish linked chronic exposure to Pb during brain development to Alzheimer's-like neurodegeneration with cognitive deficits (Zawia and Basha, 2005; Basha and Reddy, 2010; Bihaqi et al., 2014a; Bihaqi et al., 2014 b; Lee and Freeman, 2014). This AOP is defined by a single environmental chemical, Pb. However, other NMDAR antagonists used as general anesthetics (MK 801, phenylcyclidine, ketamine) applied during brain development may also lead to functional impairments in cognitive domains relevant to memory. The effects of these anesthetics on brain function appear to have a delayed onset, and can be very long-lasting if not permanent. In general, longer durations, higher concentrations and longer or repeated exposures tend to exacerbate impairments (for review, see Walters and Paule, 2017). The mechanisms underlying anesthetic-induced neurotoxicity are unclear, but several hypotheses have been proposed: impairment of mitochondrial integrity and function, dysregulation of intracellular calcium and neuroinflammation have all been implicated (Lei et al., 2012). Some of these mechanisms are common to the KEs described in this AOP, suggesting that such delayed effects on memory processes can be a general consequence of developmental brain exposure to NMDAR inhibitors. However, no studies have yet reported that these other NMDAR inhibitors cause amyloid plaque deposition or tau hyperphosphorylation associated with Alzheimer-like neurodegeneration when aging.
Interestingly, memantine, a NMDAR antagonist used in the treatment of Alzheimer's disease, was shown to improve cognitive functions (for review, see Dekundy, 2006). This might be considered as a discrepancy with the described AOP considering Pb as an antagonist of NMDAR and its potential risk to cause cognitive deficits and amyloid plaque accumulation, which are hallmarks of Alzheimer's disease. However, memantine antagonism of NMDAR is quite different (low affinity and voltage-dependent) and the window of exposure differs completely, since memantine is applied in aged patients when the disease has broken out; whereas the risk of delayed neurodegeneration described in this AOP is due to NMDAR inhibition during brain development.
3. Biological Plausibility, and empirical support
| Defining Question | High /Strong | Moderate | Low/weak
Support for Biological Plausibility of KERs | Is there a mechanistic (i.e. structural or functional) relationship between KEup and KEdown consistent with established biological knowledge? | Extensive understanding of the KER based on extensive previous documentation and broad acceptance | The KER is plausible based on analogy to accept biological relationship but scientific understanding is not completely established | There is empirical support for a statistical association between KEs but the structural or functional relationship between them is not understood
MIE to KE inhibition of NMDARs | | Extensive understanding Limited conflicting data | |
KE NMDAR inhibition to KE calcium influx, decreased | | Extensive understanding Limitied conflicting data | |
KE calcium influx, decreased to KE release of BDNF, decreased | | Extensive understanding Limited conflicting data | |
KE release of BDNF, decreased to KE Cell Injury/death | | Extensive understanding Limited conflicting data | |
KE Cell injury/death to KE Neuroinflammation | | | The general mechanisms linking cell injury/death to neuroinflammation is well accepted. However, it is mainly descibed in adult brain. However, a neuroinflammatory response was found following Pb exposure of 3D cultures during synaptogenesis and myelination (Zurich et al., 2002). A controversy exists about apoptosis and neuroinflammation, but some empirical evidences has been provided. The fact that cell injury/deat leads to neuroinflammation and that neuroinflammation leads to neurodegeneration is known as avicious circle and is involved in neurodegenerative diseases, suggesting that neuroinflammation exacerbates the neurodegenerative process (Griffin et al., 1998; 2006) |
KE Neuroinflammation to AO Neurodegeneration in Hippocampus and cortex | In adult, the early involvement of neuroinflammation in the neurodegenerative process is widely accepted. In immature brain, one study in mice link gestational induction of neuroinflammation to late neurodegeneration with accumulation of aberrant amyloid and tau (Kristic et al., 2012). | | There is in vitro experimental data following Pb exposure linking neuroinflammation to extensive neuronal death in immature cells. In vivo, There are several studies linking early Pb exposure to late neurodegeneration in several species. However, the mechanisms involved is epignenetic modifications of genes involved in the amyloid cascade. Such epigenetic modifications may be due to ROS released by the neuroinflammatory process (Bolin et al., 2006). Therefore the link may be indirect and needs further analyses. |
AO Neurodegeneration in hippocampus and cortex to KE Neuroinflammation | Concept of vicious circle where neuroinflammation lead to neurodegeneration and vice versa (Griffin et al., 1998, 2006) | | | There are no specific empirical data for the chemical initiator Pb.
AO Neurodegeneration in hippocampus and cortex to AO Impairment of learning and memory | | The role of hippocampus in memory processes is well accepted. Alterations of LTP in hippocampus of rats exposed to Pb has been described (Liu et al., 2012), as well as preferential accumulation of hyperphosphorylated tau in frontal cortex of mice exposed during development to Pb. These mice exhibited cognitive deficit when aging (Bihaqi et al., 2014b). | |

Quantitative considerations:
With an Adverse Outcome occurring after such a long delay after the MIE, it is extremely difficult to make a quantitative link, since the AO can occur when serum Pb levels have returned to normal. Bakulski and coworkers (2012) therefore proposed measuring Pb bone content as an index of historical Pb exposure. Similarly, Schwartz and coworkers (2000) showed that tibia Pb levels were good predictors of delayed cognitive decline of former organolead workers. Thus, Pb blood level is rather representative of acute exposure, whereas Pb bone level represents long-term accumulation (Dorsey et al., 2006).
Regarding the KER "cell injury/death to neuroinflammation", it is accepted that neuronal injury may be sufficient to trigger a neuroinflammatory response. But, because of the neuroprotective or neuroreparative potential of neuroinflammation, it is possible that the consequences of neuroinflammation will be in a first step positive, with microglia expressing the M2 phenotype. After an exposure arrest and a temporal delay (Sandström et al., 2014), or in the presence of cell death (Nakajima and Kohsaka, 2004; Hanish and Kettenmann, 2007), microglia can acquire the M1 neurodegenerative phenotype. Therefore, it is rather the qualitative phenotype of neuroinflammation that will induce neurodegeneration. However, a possible correlation of increased microglial reactivity, measured by PET, and a decrease in hippocampal volume, measured by MRI, suggests, in advanced Alzheimer's disease, a possible link between the intensity of neuroinflammation and the neurodegenerative consequences (Lichtenstein et al., 2010).

Potential applications:
This AOP aims at giving a conceptual framework to mechanistically understand an apical hazard, which can occur long after initial exposure; this hazard is not captured in standard regulatory neurotoxicity testing.
The KE "neuroinflammation", which is shared with other AOPs, appears to play an early and central role in the neurodegenerative process (Eikelenboom et al., 2000; Whitton, 2007; Krstic et al., 2012). Neuroinflammation is observed in most neurodegenerative diseases including Alzheimer's disease (Whitton, 2007 ; Tansey and Goldberg, 2009 ; Niranjan, 2014 ; Verkhratsky et al., 2014). Neuroinflammation can also be triggered by several classes of toxicants (Monnet-Tschudi et al., 2007). Any toxicant able to trigger a neuroinflammatory response expressing the neurodegenerative phenotype should be considered as a risk factor for neurodegenerative diseases. Therefore, testing for toxicant-induced neuroinflammation should be used as an endpoint in regulatory toxicology. The standard neurotoxicity testing does not require measurement of any marker of neuroinflammation, except for fuel additives, where testing for a potential increase in glial fibrillary acidic protein (GFAP), as marker of astrocyte reactivity, is mandatory according to US EPA (40 CFR 79 67).
The evolution of regulation towards mechanistically-driven approaches for supporting hazard identification implies also the development of in vitro testing. Three-dimensional cultures, prepared from fetal rat brain cells, exhibiting an histotypic organisation comprising all types of brain cells (specifically microglial cells and astrocytes, as effector cells of neuroinflammation) and allowing long-term maintenance for repeated exposure and for studying the evolution of neuroinflammatory phenotypes, are already available (Alépée et al., 2014; Monnet-Tschudi et al., 2007 ; Sandström et al., 2014). Similar 3D cultures prepared from human pluripotent stem cells are in development (Schwartz et al., 2015; Sandström et al., 2017).

References:
ATSDR 2007. Toxicological Profile for Lead. U.S. Agency for Toxic Substances and Disease Registry, August 2007.
Alépée N, Bahinski A, Daneshian M, De Wever B, Fritsche E, Goldberg A, et al. 2014. State-of-the-art of 3D cultures (organs-on-a-chip) in safety testing and pathophysiology. Altex 31(4): 441-477.
Alkondon M, Costa AC, Radhakrishnan V, Aronstam RS, Albuquerque EX. 1990. Selective blockade of NMDA-activated channel currents may be implicated in learning deficits caused by lead. FEBS Lett 261(1): 124-130.
Aschner M, Ceccatelli S, Daneshian M, Fritsche E, Hasiwa N, Hartung T, et al. 2017. Reference compounds for alternative test methods to indicate developmental neurotoxicity (DNT) potential of chemicals: example lists and criteria for their selection and use. Altex 34(1): 49-74.
Ashok A, Rai NK, Tripathi S, Bandyopadhyay S. 2015. Exposure to As-, Cd-, and Pb-mixture induces Abeta, amyloidogenic APP processing and cognitive impairments via oxidative stress-dependent neuroinflammation in young rats. Toxicol Sci 143(1): 64-80.
Bakulski KM, Rozek LS, Dolinoy DC, Paulson HL, Hu H. 2012. Alzheimer's disease and environmental exposure to lead: the epidemiologic evidence and potential role of epigenetics. Curr Alzheimer Res 9(5): 563-573.
Bakulski, K.M., Park, S.K., Weisskopf, M.G., Tucker, K.L., Sparrow, D., Spiro, A., 3rd, Vokonas, P.S., Nie, L.H., Hu, H., Weuve, J., 2014. Lead exposure, B vitamins, and plasma homocysteine in men 55 years of age and older: the VA normative aging study. Environ Health Perspect 122(10), 1066-1074.
Basha R, Reddy GR. 2010. Developmental exposure to lead and late life abnormalities of nervous system. Indian journal of experimental biology 48(7): 636-641.
Bihaqi SW, Huang H, Wu J, Zawia NH. 2011. Infant exposure to lead (Pb) and epigenetic modifications in the aging primate brain: implications for Alzheimer's disease. J Alzheimers Dis 27(4): 819-833.
Bihaqi SW, Zawia NH. 2013. Enhanced taupathy and AD-like pathology in aged primate brains decades after infantile exposure to lead (Pb). Neurotoxicology 39: 95-101.
Bihaqi SW, Bahmani A, Adem A, Zawia NH. 2014a. Infantile postnatal exposure to lead (Pb) enhances tau expression in the cerebral cortex of aged mice: relevance to AD. Neurotoxicology 44: 114-120.
Bihaqi SW, Bahmani A, Subaiea GM, Zawia NH. 2014b. Infantile exposure to lead and late-age cognitive decline: relevance to AD. Alzheimer's & dementia: the journal of the Alzheimer's Association 10(2): 187-195.
Bolin CM, Basha R, Cox D, Zawia NH, Maloney B, Lahiri DK, et al. 2006. Exposure to lead and the developmental origin of oxidative DNA damage in the aging brain. Faseb J 20(6): 788-790.
Chin-Chan, M., Navarro-Yepes, J., Quintanilla-Vega, B., 2015. Environmental pollutants as risk factors for neurodegenerative disorders: Alzheimer and Parkinson diseases. Front Cell Neurosci 9, 124.
Cho SH, Chen JA, Sayed F, Ward ME, Gao F, Nguyen TA, et al. 2015. SIRT1 deficiency in microglia contributes to cognitive decline in aging and neurodegeneration via epigenetic regulation of IL-1beta. J Neurosci 35(2): 807-818.
Creeley CE, Olney JW. (2013) Drug-Induced Apoptosis: Mechanism by which Alcohol and Many Other Drugs can Disrupt Brain Development. Brain Sci. 3: 1153–1181.
Dekundy A.2006. Coadministration of memantine with Acetylcholinesterase Inhibitors: Preclinical and Clinical Evidence. In: Toxicology of Organophosphate and Carbamate Compounds. Gupta RC, editor. Elsevier. Amsterdam. Chap. 4. pp 35-46.
Dorsey CD, Lee BK, Bolla KI, Weaver VM, Lee SS, Lee GS, et al. 2006. Comparison of patella lead with blood lead and tibia lead and their associations with neurobehavioral test scores. Journal of occupational and environmental medicine / American College of Occupational and Environmental Medicine 48(5): 489-496.
Eikelenboom P, Rozemuller AJ, Hoozemans JJ, Veerhuis R, van Gool WA. 2000. Neuroinflammation and Alzheimer disease: clinical and therapeutic implications. Alzheimer Dis Assoc Disord 14 Suppl 1: S54-61.
Ferguson C, Kern M, Audesirk G. 2000. Nanomolar concentrations of inorganic lead increase Ca2+ efflux and decrease intracellular free Ca2+ ion concentrations in cultured rat hippocampal neurons by a calmodulin-dependent mechanism. Neurotoxicology 21(3): 365-378.Gavazzo P, Gazzoli A, Mazzolini M, Marchetti C. 2001. Lead inhibition of NMDA channels in native and recombinant receptors. Neuroreport 12(14): 3121-3125.
Gavazzo P, Zanardi I, Baranowska-Bosiacka I, Marchetti C. 2008. Molecular determinants of Pb2+ interaction with NMDA receptor channels. Neurochem Int 52(1-2): 329-337.
Griffin WST, Sheng JG, Royston MC, Gentleman SM, McKenzie JE, Graham DI, et al. 1998. Glial-neuronal interactions in Alzheimer's disease: The potential role of a 'cytokine cycle' in disease progression. Brain Pathol 8: 65-72.
Griffin WS. 2006. Inflammation and neurodegenerative diseases. Am J Clin Nutr 83(2): 470S-474S.
Gu H, Robison G, Hong L, Barrea R, Wei X, Farlow MR, et al. 2012. Increased beta-amyloid deposition in Tg-SWDI transgenic mouse brain following in vivo lead exposure. Toxicol Lett 213(2): 211-219.
Guilarte TR, Miceli RC. 1992. Age-dependent effects of lead on [3H]MK-801 binding to the NMDA receptor-gated ionophore: in vitro and in vivo studies. Neurosci Lett 148(1-2): 27-30.
Hanisch UK, Kettenmann H. 2007. Microglia: active sensor and versatile effector cells in the normal and pathologic brain. Nat Neurosci 10(11): 1387-1394.
Johnstone AFM, Gross GW, Weiss D, Schroeder O, Shafer TJ. 20. Use of microelectrode arrays for neurotoxicity testing in the 21st century Neurotoxicology 31: 331-350.
Krstic D, Madhusudan A, Doehner J, Vogel P, Notter T, Imhof C, Manalastas A, Hilfiker M, Pfister S, Schwerdel C, et al. 2012. Systemic immune challenges trigger and drive Alzheimer-like neuropathology in mice. J Neuroinflammation 9:151.
Krstic D, Knuesel I: Deciphering the mechanism underlying late-onset Alzheimer disease. Nat Rev Neurol 2013, 9:25-34.
Landrigan PJ, Sonawane B, Butler RN, Trasande L, Callan R, Droller D. 2005. Early environmental origins of neurodegenerative disease in later life. Environ Health Perspect 113(9): 1230-1233.
Lee J, Freeman JL. 2014. Zebrafish as a model for investigating developmental lead (Pb) neurotoxicity as a risk factor in adult neurodegenerative disease: a mini-review. Neurotoxicology 43: 57-64.
Lei X, Guo Q, Zhang J. 2012. Mechanistic insights into neurotoxicity induced by anesthetics in the developing brain. International journal of molecular sciences 13(6): 6772-6799.
Lichtenstein MP, Carriba P, Masgrau R, Pujol A, Galea E. 2010. Staging anti-inflammatory therapy in Alzheimer's disease. Frontiers in aging neuroscience 2: 142.
Liu, M.C., Liu, X.Q., Wang, W., Shen, X.F., Che, H.L., Guo, Y.Y., Zhao, M.G., Chen, J.Y., Luo, W.J., 2012. Involvement of microglia activation in the lead induced long-term potentiation impairment. PLoS One 7(8), e43924.
Lloret, A., Fuchsberger, T., Giraldo, E., Vina, J., 2015. Molecular mechanisms linking amyloid beta toxicity and Tau hyperphosphorylation in Alzheimers disease. Free Radic Biol Med 83, 186-191.
Monnet-Tschudi F, Zurich MG, Honegger P. 2007. Neurotoxicant-induced inflammatory response in three-dimensional brain cell cultures. Hum Exp Toxicol 26(4): 339-346.
Mutter, J., Naumann, J., Sadaghiani, C., Schneider, R., Walach, H., 2004. Alzheimer disease: mercury as pathogenetic factor and apolipoprotein E as a moderator. Neuro Endocrinol Lett 25(5), 331-339.
Nakajima K, Kohsaka S. 2004. Microglia: Neuroprotective and neurotrophic cells in the central nervous system. Current Drug Targets-Cardiovasc & Haematol Disorders 4: 65-84.
Niranjan R. 2014. The role of inflammatory and oxidative stress mechanisms in the pathogenesis of Parkinson's disease: focus on astrocytes. Mol Neurobiol 49(1): 28-38.
Olmos-Alonso, A., Schetters, S.T., Sri, S., Askew, K., Mancuso, R., Vargas-Caballero, M., Holscher, C., Perry, V.H., Gomez-Nicola, D., 2016. Pharmacological targeting of CSF1R inhibits microglial proliferation and prevents the progression of Alzheimer's-like pathology. Brain 139(Pt 3), 891-907.
Omelchenko IA, Nelson CS, Allen CN. 1997. Lead inhibition of N-methyl-D-aspartate receptors containing NR2A, NR2C and NR2D subunits. J Pharmacol Exp Ther 282(3): 1458-1464.
Peng, S., Wuu, J., Mufson, E.J., Fahnestock, M. 2005. Precursor form of brain-derived neurotrophic factor and mature brain-derived neurotrophic factor are decreased in the pre-clinical stages of Alzheimer's disease. J Neurochem 93(6), 1412-1421.
Poo MM. (2001) Neurotrophins as synaptic modulators. Nat Rev Neurosci. 2: 24–32.
Sandström von Tobel, J., D. Zoia, et al. (2014). "Immediate and delayed effects of subchronic Paraquat exposure during an early differentiation stage in 3D-rat brain cell cultures." Toxicol Lett. DOI : 10.1016/j.toxlet.2014.02.001
Sandstrom J, Eggermann E, Charvet I, Roux A, Toni N, Greggio C, et al. 2017. Development and characterization of a human embryonic stem cell-derived 3D neural tissue model for neurotoxicity testing. Toxicol In Vitro 38: 124-135.
Schneider JS, Kidd SK, Anderson DW. 2013. Influence of developmental lead exposure on expression of DNA methyltransferases and methyl cytosine-binding proteins in hippocampus. Toxicol Lett 217(1): 75-81.
Schoemaker D, Gauthier S, Pruessner JC. 2014. Recollection and familiarity in aging individuals with mild cognitive impairment and Alzheimer's disease: a literature review. Neuropsychology review 24(3): 313-331.
Schwartz BS, Stewart WF, Bolla KI, Simon PD, Bandeen-Roche K, Gordon PB, et al. 2000. Past adult lead exposure is associated with longitudinal decline in cognitive function. Neurology 55(8): 1144-1150.
Schwartz MP, Hou Z, Propson NE, Zhang J, Engstrom CJ, Santos Costa V, et al. 2015. Human pluripotent stem cell-derived neural constructs for predicting neural toxicity. Proc Natl Acad Sci U S A 112(40): 12516-12521.
Sherer, T.B., Betarbet, R., Greenamyre, J.T., 2002. Environment, mitochondria, and Parkinson's disease. Neuroscientist 8(3), 192-197.
Silva AJ, Paylor R, Wehner JM, Tonegawa S. 1992. Impaired spatial learning in alpha-calcium-calmodulin kinase II mutant mice. Science 257: 206-211.
Steece-Collier, K., Maries, E., Kordower, J.H., 2002. Etiology of Parkinson's disease: Genetics and environment revisited. Proc Natl Acad Sci U S A 99(22), 13972-13974.
Stewart WF, Schwartz BS, Davatzikos C, Shen D, Liu D, Wu X, et al. 2006. Past adult lead exposure is linked to neurodegeneration measured by brain MRI. Neurology 66(10): 1476-1484.
Tansey MG, Goldberg MS. 2009. Neuroinflammation in Parkinson's disease: Its role in neuronal death and implications for therapeutic intervention. Neurobiol Dis.
Tartaglione, A.M., Venerosi, A., Calamandrei, G., 2016. Early-Life Toxic Insults and Onset of Sporadic Neurodegenerative Diseases-an Overview of Experimental Studies. Curr Top Behav Neurosci 29, 231-264.
Tsang, F., Soong, T.W., 2003. Interactions between environmental and genetic factors in the pathophysiology of Parkinson's disease. IUBMB Life 55(6), 323-327.
Verkhratsky A, Parpura V, Pekna M, Pekny M, Sofroniew M. 2014. Glia in the pathogenesis of neurodegenerative diseases. Biochemical Society Transactions 42(5): 1291-1301.
Walters JL, Paule MG. 2017. Review of preclinical studies on pediatric general anesthesia-induced developmental neurotoxicity. Neurotoxicol Teratol 60: 2-23.
Wayman GA, Lee YS, Tokomitsu H, Silva A, Soderling TR. (2008) Calmodulin-kinases: modulators of neuronal development and plasticity. Neuron 59: 914-931.
Whitton PS. 2007. Inflammation as a causative factor in the aetiology of Parkinson's disease. Br J Pharmacol 150(8): 963-976.
Xiao Y, Fu H, Han X, Hu X, Gu H, Chen Y, et al. 2014. Role of synaptic structural plasticity in impairments of spatial learning and memory induced by developmental lead exposure in Wistar rats. PLoS One 9(12): e115556.
Zawia NH, Basha MR. 2005. Environmental risk factors and the developmental basis for Alzheimer's disease. Rev Neurosci 16(4): 325
Zurich M-G, Eskes C, Honegger P, Bérode M, Monnet-Tschudi F. 2002. Maturation-dependent neurotoxicity of lead aceate in vitro: Implication of glial reactions. J Neurosc Res 70: 108-116.